Estrogen receptor alpha inactivation leads to Increased adipocyte numbers
Key event relationship 2881, AOP-Wiki
Upstream event: Estrogen receptor alpha inactivation
Downstream event: Increased adipocyte numbers

Part of:
- ERa inactivation alters AT expansion and functions and leads to insulin resistance and metabolically unhealthy obesity (AOP 493)